Organism: Homo sapiens

Regulation collected from pathway and interaction resources:
- NOTCH1 (Neurogenic locus notch homolog protein 1) inhibits [this gene product] [SPIKE; PMID 18495817]
- WNT1 (Proto-oncogene Wnt-1) inhibits [this gene product] [SPIKE; PMID 18495817]

Intercellular roles and location: intracellular

Target: FOXI2
Identifier: Q6ZQN5
Protein name: Forkhead box protein I2